Rab15 effector protein
KEGG ortholog K20243
Symbol: REP15

[Functional classification]
* KEGG Orthology (KO) > Brite Hierarchies > Protein families: genetic information processing > Membrane trafficking
* Membrane trafficking > Protein recycling > Rab GTPases and associated proteins > Other Rab GTPase associated proteins

[Genes in model organisms]
* Homo sapiens (human): REP15
* Mus musculus (house mouse): Rep15
* Rattus norvegicus (rat): Rep15
* Danio rerio (zebrafish): rep15

[References]
* Strick DJ and Elferink LA. Rab15 effector protein: a novel protein for receptor recycling from the endocytic recycling compartment. Mol Biol Cell 16:5699-709 (2005) PMID:16195351
